Organism: Homo sapiens
Source: CellPhoneDB, functional category of intercellular communication
Parent category: receptor

Members (1):
1. XCR1

Category: chemokine receptor xc